Regulon: PrpR regulon
Species: Shewanella halifaxensis HAW-EB4
Database: RegPrecise 3
Biological process: Methylcitrate utilization
Effector: 2-methylcitrate
Regulator family: GntR/Others
Regulator locus tag: Shal_1960
Regulog: PrpR - Shewanellaceae
Regulator type: Transcription factor
Regulation mode: repressor
Size: 5 genes in 1 operons
Method: comparative genomics reconstruction; positions are relative to the first gene's start codon

Regulated operons:
- prpR-prpB-prpC-acnD-prpF. Sites: TTTGTCGACAAT at -93 (score 5.5); ATTGTTGACAAT at -71 (score 5.2); ATTGTCGACAAT at -41 (score 5.9). Genes: prpR (Shal_1960): Propionate catabolism operon transcriptional regulator of GntR family; prpB (Shal_1961): Methylisocitrate lyase (EC 4.1.3.30); prpC (Shal_1962): 2-methylcitrate synthase (EC 2.3.3.5); acnD (Shal_1963): Aconitate hydratase, predicted 2-methylcitrate dehydratase FeS dependent (EC 4.2.1.79); prpF (Shal_1964): Aconitase accessory protein PrpF.
